Chemoenzymatic Synthesis of Complex Phenylpropanoid Derivatives by the Botrytis cinerea Secretome and Evaluation of Their Wnt Inhibition Activity
Chemoenzymatic Synthesis of Complex Phenylpropanoid Derivatives by the Botrytis cinerea Secretome and Evaluation of Their Wnt Inhibition Activity. Robin Huber, et al. Front Plant Sci. 2021;12:805610. PMC8792767, F5

Proposed chemoenzymatic pathway for the formation of compounds 4, 10, 12-16, 18, 19, 22, and 24 by 8-5′ phenoxy radical coupling.
